pentabromophenol
Danio rerio, Comparative Toxicogenomics Database, MeSH C098189

Interactions in context:
- pentabromophenol inhibits the reaction [Triiodothyronine binds to THRB protein] (PMID 29409039)
